Text mining of the figure suggests these Homo sapiens genes: COMT, TNIP1

Caption: Hypothesised biosynthetic pathway of 2H4MB in D. hamiltonii. PAL phenylalanine ammonia lyase, C3H coumarate 3-hydroxylase, COMT caffeic acid 3-O-methyltransferase, VAN vanillin synthase, 4-CL cinnamate-4-hydroxylase
Paper: Expression profile of phenylpropanoid pathway genes in Decalepis hamiltonii tuberous roots during flavour development. Kamireddy Kiran, et al. 3 Biotech. 2018 Aug;8(8):365. PMC6085212, F4
Pathway figure: Hypothesised biosynthetic pathway of 2H4MB in D
